5-epi-Valiolol 7-phosphate <=> 1-epi-Valienol 7-phosphate
KEGG reaction R11244

Equation
5-epi-Valiolol 7-phosphate <=> 1-epi-Valienol 7-phosphate

Compounds
- 5-epi-Valiolol 7-phosphate (C21204, C7H15O9P)
- 1-epi-Valienol 7-phosphate (C21205, C7H13O8P)

Substrate-product pairs
- 5-epi-Valiolol 7-phosphate / 1-epi-Valienol 7-phosphate (RC03402)

Pathways
- Acarbose and validamycin biosynthesis (map00525)
- Metabolic pathways (map01100)
- Biosynthesis of secondary metabolites (map01110)

Modules
- Acarbose biosynthesis, sedoheptulopyranose-7P => acarbose (M00814)

Orthologs
- cyclitol oxidoreductase (acbN, K20425)

Comment
- unclear reaction
